IHH
Organism: Homo sapiens
Protein name: Indian hedgehog protein

Receptors in cell-cell communication lists:
1. PTCH1 (Protein patched homolog 1): listed by Baccin 2019 (via LIANA), CellTalkDB, Cellinker (via LIANA), ConnectomeDB2025, EMBRACE (via LIANA), ICELLNET (via LIANA), ICELLNET v2, Kirouac 2010 (via LIANA), LRdb, NicheNet v1, NicheNet v2, OmniPath ligrecextra, Qiao 2014, Ramilowski 2015, connectomeDB2020, iTALK; secreted ligand; inferred from the human pair; literature supported; inhibition; PMID 29274272, 11562786, 9811851, 10050855, 8662546, 19399989, 20083481, 23331499
2. HHIP (Hedgehog-interacting protein): listed by Baccin 2019 (via LIANA), CellPhoneDB v5, CellTalkDB, Cellinker (via LIANA), ConnectomeDB2025, EMBRACE (via LIANA), HPMR (via LIANA), LIANA consensus, LRdb, NicheNet v1, NicheNet v2, OmniPath ligrecextra, Ramilowski 2015, connectomeDB2020, iTALK; Signaling by Indian hedgehog; ligand-ligand; inhibitory; secreted ligand; inferred from the human pair; literature supported; stimulation; PMID 10050855, 11435703
3. PTCH2 (Protein patched homolog 2): listed by Baccin 2019 (via LIANA), CellTalkDB, Cellinker (via LIANA), ConnectomeDB2025, EMBRACE (via LIANA), ICELLNET (via LIANA), ICELLNET v2, LRdb, NicheNet v1, NicheNet v2, OmniPath ligrecextra, Qiao 2014, Ramilowski 2015, connectomeDB2020, iTALK; secreted ligand; inferred from the human pair; literature supported; predicted; stimulation; PMID 29274272, 9811851, 23331499
4. CDON (Cell adhesion molecule-related/down-regulated by oncogenes): listed by Baccin 2019 (via LIANA), CellTalkDB, Cellinker (via LIANA), ConnectomeDB2025, EMBRACE (via LIANA), LIANA consensus, LRdb, NicheNet v1, NicheNet v2, OmniPath ligrecextra, Ramilowski 2015, connectomeDB2020, iTALK; secreted ligand; literature supported; predicted; PMID 20519495
5. BOC (Brother of CDO): listed by Baccin 2019 (via LIANA), CellTalkDB, Cellinker (via LIANA), ConnectomeDB2025, EMBRACE (via LIANA), LIANA consensus, LRdb, NicheNet v2, OmniPath ligrecextra, Ramilowski 2015, connectomeDB2020, iTALK; secreted ligand; literature supported; PMID 20519495
6. PTCH1+SMO: listed by CellChatDB (via LIANA), CellChatDB v2, LIANA consensus; HH signalling; secreted signaling; KEGG: hsa04340; PMID 25701396
7. PTCH2+SMO: listed by CellChatDB (via LIANA), CellChatDB v2, LIANA consensus; HH signalling; secreted signaling; KEGG: hsa04340; PMID 25701396
8. SMO (Protein smoothened): listed by Kirouac 2010 (via LIANA), NicheNet v1, OmniPath ligrecextra; predicted; stimulation
9. BOC+PTCH1: listed by OmniPath ligrecextra
10. CDON+PTCH1: listed by OmniPath ligrecextra
11. GAS1+PTCH1: listed by OmniPath ligrecextra
12. GPC3 (Glypican-3): listed by ConnectomeDB2025; inferred from the human pair; PMID 23665349
13. PTCH1+BOC: listed by CellPhoneDB v5; Signaling by Indian hedgehog; ligand-receptor
14. PTCH1+CDON: listed by CellPhoneDB v5; Signaling by Indian hedgehog; ligand-receptor
15. PTCH1+GAS1: listed by CellPhoneDB v5; Signaling by Indian hedgehog; ligand-receptor